iEcE24377_1341: Phenylalanine Metabolism
Organism: Escherichia coli O139:H28 str. E24377A
1 reaction and 5 genes.

1. Phenylacetyl-CoA oxygenase/reductase
   Hydrogen + O2 + Phenylacetyl-CoA => 1,2-Dihydroxy-1,2-dihydrophenylacetyl-CoA  (cytosol)
   Genes: paaI [EcE24377A_1575] and paaK [EcE24377A_1577] and paaH [EcE24377A_1574] and paaJ [EcE24377A_1576] and paaG [EcE24377A_1573]
   MetaNetX MNXR102613